Type: microRNA
Organism: Homo sapiens

Targets:
- [this microRNA] destabilizes NUSAP1 by post transcriptional regulation. PMID 39212774

Regulator: miR-129-5p
Identifier: URS00004E1410_9606